Reaction: 5,10-methylenetetrahydromethanopterin + H2O = 5,6,7,8-tetrahydromethanopterin + formaldehyde
Mass and charge balanced.
Compounds:
- 5,10-methylenetetrahydromethanopterin (MNXM1103747; chebi:57818), C31H42N6O16P, charge -3, SMILES C[C@@H]1NC2=C(C(=O)NC(N)=N2)N2CN(C3=CC=C(C[C@H](O)[C@H](O)[C@H](O)CO[C@H]4O[C@H](COP(=O)([O-])O[C@@H](CCC(=O)[O-])C(=O)[O-])[C@@H](O)[C@H]4O)C=C3)[C@H](C)[C@@H]12
- H2O (WATER; mnx:WATER), H2O, charge 0, SMILES [H]O[H]
- 5,6,7,8-tetrahydromethanopterin (MNXM1103753; chebi:58103), C30H42N6O16P, charge -3, SMILES C[C@@H]1NC2=C(N[C@H]1[C@@H](C)NC1=CC=C(C[C@H](O)[C@H](O)[C@H](O)CO[C@H]3O[C@H](COP(=O)([O-])O[C@@H](CCC(=O)[O-])C(=O)[O-])[C@@H](O)[C@H]3O)C=C1)C(=O)NC(N)=N2
- formaldehyde (MNXM1364673; chebi:16842), CH2O, charge 0, SMILES [H]C([H])=O

The same reaction in each source database:
- KEGG: 5,6,7,8-Tetrahydromethanopterin + Formaldehyde <=> 5,10-Methylenetetrahydromethanopterin + H2O
- MetaCyc: 5,10-methylene-tetrahydromethanopterin + H2O <= formaldehyde + tetrahydromethanopterin
- Rhea: 5,6,7,8-tetrahydromethanopterin + formaldehyde = 5,10-methylenetetrahydromethanopterin + H2O
- SABIO-RK: Formaldehyde + 5,6,7,8-Tetrahydromethanopterin = H2O + 5,10-Methylenetetrahydromethanopterin
- ModelSEED: Formaldehyde + H4MPT = H2O + 5,10-Methylenetetrahydromethanopterin

Names: 5,6,7,8-tetrahydromethanopterin hydro-lyase (formaldehyde-adding, 5,10-methylenetetrahydromethanopterin-forming); R08058; 5,6,7,8-tetrahydromethanopterin hydro-lyase
EC numbers: 4.2.1.147 (5,6,7,8-tetrahydromethanopterin hydro-lyase); 4.3.-.-
Source identifiers: KEGG R08058, MetaCyc RXN-2882, Rhea 24678, SABIO-RK 12954, ModelSEED rxn07847
MetaNetX MNXR189197
